nucleoside-triphosphate--adenylate kinase
Rhea reaction RHEA:13749

Enzyme classification: EC 2.7.4.10, nucleoside-triphosphate--adenylate kinase
Equation: a ribonucleoside 5'-triphosphate + AMP = a ribonucleoside 5'-diphosphate + ADP
Left side:
- a ribonucleoside 5'-triphosphate [nucleoside 5'-triphoshate(4−)]: CHEBI:61557; formula C5H8O13P3R, charge -4; SMILES *[C@@H]1O[C@H](COP(=O)([O-])OP(=O)([O-])OP(=O)([O-])[O-])[C@@H](O)[C@H]1O
- AMP [adenosine 5'-monophosphate(2−)]: CHEBI:456215; formula C10H12N5O7P, charge -2; SMILES Nc1ncnc2c1ncn2[C@@H]1O[C@H](COP(=O)([O-])[O-])[C@@H](O)[C@H]1O
Right side:
- a ribonucleoside 5'-diphosphate [nucleoside 5'-diphosphate(3−)]: CHEBI:57930; formula C5H8O10P2R, charge -3; SMILES *[C@@H]1O[C@H](COP(=O)([O-])OP(=O)([O-])[O-])[C@@H](O)[C@H]1O
- ADP [ADP(3−)]: CHEBI:456216; formula C10H12N5O10P2, charge -3; SMILES Nc1ncnc2c1ncn2[C@@H]1O[C@H](COP(=O)([O-])OP(=O)([O-])[O-])[C@@H](O)[C@H]1O
Reaction SMILES (left to right): *[C@@H]1O[C@H](COP(=O)([O-])OP(=O)([O-])OP(=O)([O-])[O-])[C@@H](O)[C@H]1O.NC1=NC=NC2=C1N=CN2[C@@H]1O[C@H](COP(=O)([O-])[O-])[C@@H](O)[C@H]1O>>*[C@@H]1O[C@H](COP(=O)([O-])OP(=O)([O-])[O-])[C@@H](O)[C@H]1O.NC1=NC=NC2=C1N=CN2[C@@H]1O[C@H](COP(=O)([O-])OP(=O)([O-])[O-])[C@@H](O)[C@H]1O
Status: approved, chemically balanced.
Gene Ontology function: GO:0046899 nucleoside triphosphate adenylate kinase activity
Cross-references: MetaCyc 2.7.4.10-RXN; KEGG R00333
General form of 3 reaction(s):
- AMP + ATP = 2 ADP (RHEA:12973)
- GTP + AMP = GDP + ADP (RHEA:29863)
- ITP + AMP = IDP + ADP (RHEA:29867)

Enzymes curated in Swiss-Prot (9 proteins, 9 organisms):
- Drosophila melanogaster (Fruit fly): Ak3, GTP:AMP phosphotransferase, mitochondrial (Q9VGU6; experimental; PMID:19416704)
- Homo sapiens (Human): AK3, GTP:AMP phosphotransferase AK3, mitochondrial (Q9UIJ7; experimental; PMID:11485571)
- Plasmodium falciparum (isolate 3D7): GAK, GTP:AMP phosphotransferase (Q8I1T1; experimental; PMID:15478799)
- Saccharomyces cerevisiae (Baker's yeast): ADK2, GTP:AMP phosphotransferase, mitochondrial (E9P974; experimental; PMID:8537371)
- Saccharomyces cerevisiae (strain ATCC 204508 / S288c) (Baker's yeast): ADK2, GTP:AMP phosphotransferase, mitochondrial (P26364; experimental; PMID:15753074)
- Bos taurus (Bovine): AK3, GTP:AMP phosphotransferase AK3, mitochondrial (P08760; by similarity)
- Mus musculus (Mouse): Ak3, GTP:AMP phosphotransferase AK3, mitochondrial (Q9WTP7; by similarity)
- Pongo abelii (Sumatran orangutan) (Pongo pygmaeus abelii): AK3, GTP:AMP phosphotransferase AK3, mitochondrial (Q5RDZ0; by similarity)
- Rattus norvegicus (Rat): Ak3, GTP:AMP phosphotransferase AK3, mitochondrial (P29411; by similarity)

Literature: PMID:11485571, PMID:15753074, PMID:19766732, PMID:5423264
